MNXR130565: 3alpha-hydroxysteroid dehydrogenase (Re-specific)

Reaction: 7alpha-Hydroxy-3-oxo-5-beta-cholanoyl glycinate + NADPH = NADP(+) + glycochenodeoxycholate
Not balanced or not checked.
Compounds:
- 7alpha-Hydroxy-3-oxo-5-beta-cholanoyl glycinate (MNXM164391; sabiorkM:26644)
- NADPH (MNXM738702; chebi:57783), C21H26N7O17P3, charge -4, SMILES NC(=O)C1=CN([C@@H]2O[C@H](COP(=O)([O-])OP(=O)([O-])OC[C@H]3O[C@@H](N4C=NC5=C4N=CN=C5N)[C@H](OP(=O)([O-])[O-])[C@@H]3O)[C@@H](O)[C@H]2O)C=CC1
- NADP(+) (MNXM5; chebi:58349), C21H25N7O17P3, charge -3, SMILES NC(=O)C1=CC=C[N+]([C@@H]2O[C@H](COP(=O)([O-])OP(=O)([O-])OC[C@H]3O[C@@H](N4C=NC5=C4N=CN=C5N)[C@H](OP(=O)([O-])[O-])[C@@H]3O)[C@@H](O)[C@H]2O)=C1
- glycochenodeoxycholate (MNXM732862; chebi:36252), C26H42NO5, charge -1, SMILES C[C@H](CCC(=O)NCC(=O)[O-])[C@H]1CC[C@H]2[C@@H]3[C@H](O)C[C@@H]4C[C@H](O)CC[C@]4(C)[C@H]3CC[C@]12C
EC numbers: 1.1.1.213 (3alpha-hydroxysteroid dehydrogenase (Re-specific))

The same reaction in each source database:
- SABIO-RK 11516: NADP+ + Glycochenodeoxycholate = H+ + NADPH + 7alpha-Hydroxy-3-oxo-5-beta-cholanoyl glycinate
